Text mining of the figure suggests these Homo sapiens genes: SMAD6, SMAD2, SMAD3, SMAD1, SMURF2, SMURF1, MKKS, APC, CTNNB1, RUNX2

Caption: Long non-coding RNA (lncRNAs) and microRNAs (miRNAs) involved in osteogenic pathways in Bone Marrow Mesenchymal Stem Cells (BMSCs). Transforming growth factor-beta (TGF-β), bone morphogenic protein (BMP), and the Wingless/Int-1(Wnt)/β-catenin cascades are the pivotal pathways leading to BMSCs osteogenic differentiation. The binding between TGF-β and BMP with respective receptors activate SMAD-dependent and SMAD-dependent cascades. In TGF-β SMAD-dependent signaling, SMAD2/3 (R-SMAD) is phosphorylated upon ligan-receptor binding. Phosphorylated R-SMAD interacts with SMAD4 and translocate into the nucleus where, together with CBP and P300 co-activators, induce RUNX2 expression. In the cell nucleus R-SMAD without SMAD4 interacts with HDAC4/5 blocking RUNX2 expression. Unphosphorylated R-SMAD are degraded by ubiquitination. TGF-β SMAD-dependent pathways is positively regulated by lncH19-miR-675 and lncH19-miR-675, whereas it is negatively regulated by lncHOTAIR-miR-17-5p. In BMP SMAD-dependent cascade R-SMAD comprise SMAD1/5/8. SMAD6/7 and Smurf1/2 are negative regulators of this pathway. LncKCNQ1OT1-miR-214, lncKCNQ1OT1-miR-320a, lncLOC103691336-miR138-5p, lncNEAT1-miR-29b-3p trigger BMSCs differentiation. SMAD-independent signaling pathway induces DLX5, RUNX2 and OSX phosphorylation, which is favored by lncH19-miR-188, lncHULC-miR-195, lncMALAT1-miR-143, lncMALAT1-miR-34c axes. Wnt/β-catenin induces BMSCs osteogenic differentiation by β-catenin translocation into the nucleus and following expression of target genes. lncH19-miR-141, lncLINC00707-miR-370-3p, lncLINC00707-miR-145, lncHULC-miR-195, lncFAM83H-AS1-miR-541-3p, lncLINC-ROR- miR-138 and miR-145 positively regulate Wnt/β-catenin signaling pathway. lncXIXT-miRNA-30a-5p, lncDGCR5-miR-30d-5p directly positively regulate RUNX2, whereas lncMEG3-miR-133a-3p hamper RUNX2 expression.
Paper: Long Non-coding RNAs and MicroRNAs Interplay in Osteogenic Differentiation of Mesenchymal Stem Cells. Carmen Lanzillotti, et al. Front Cell Dev Biol. 2021;9:646032. PMC8063120, F4
Pathway figure: Long non-coding RNA (lncRNAs) and microRNAs (miRNAs) involved in osteogenic pathways in Bone Marrow Mesenchymal Stem Cells (BMSCs)
